phosphatidylinositol biosynthesis II (eukaryotes)

Organism: Arabidopsis thaliana
Source: AraCyc PMN 17

Steps:
1. a CDP-diacylglycerol + myo-inositol => a 1-phosphatidyl-1D-myo-inositol + CMP + H+ (EC 2.7.8.11; 2.7.8.11-RXN)
   enzyme: CDP-diacylglycerol--inositol 3-phosphatidyltransferase, encoded by AT4G38570

Genes (5): PIS2, PIS1, AT4G11030, LACS3, LACS4

Identifier: PWY-7625
Pathway class: Phosphatidylinositol Biosynthesis
Linked pathways: a CDP-diacylglycerol -> CDP-diacylglycerol Biosynthesis; myo-inositol -> myo-inositol biosynthesis
References: PMID 9407135, 20798167

Summary:
L-1-phosphatidylinositols (PI) are glycerophospholipids that serve as a a minor component in the cytosolic side of eukaryotic cell membranes. Phosphatidylinositol lipids are known as inositides or phosphoinositides. The most common fatty acids of mammalian phosphatidylinositols are stearate in the sn-1 position and arachidonate in the sn-2 position. In eukaryotes PI is synthsized from myo-inositol and a CDP-diacylglycerol in a single step, catalyzed by the enzyme phosphatidylinositol synthase. Bacteria do not possess this enzyme. Instead, they use two enzymes - phosphatidylinositol phosphate synthase, which uses 1D-myo-inositol 3-monophosphate rather than myo-inositol as a substrate, and a phosphatase (see phosphatidylinositol biosynthesis I (bacteria)) [PMID 20798167].
